Type: protein
Organism: Homo sapiens

Targets:
1. [this protein] up-regulates the activity of MYBL2 by binding. PMID 32439918
2. [this protein] down-regulates the activity of NANOG by binding. PMID 31363497

Regulator: ZMYM2
Identifier: Q9UBW7
Protein name: Zinc finger MYM-type protein 2